Reaction: H2O + Sialyl-alpha-(2,3)-lactose <-> Lactose + N-Acetylneuraminate (SABIO-RK)
MetaNetX Reaction: MNXR131737

Clostridium perfringens: exo-alpha-sialidase (EC 3.2.1.18), nanH (P10481). Source: The release of N-acetyl- and N-glycolloyl-neuraminic acid from soluble complex carbohydrates and erythrocytes by bacterial, viral and mammalian sialidases (PMID 7325957).
  - H2O + Sialyl-alpha-(2,3)-lactose => N-Acetylneuraminate + Lactose; pH 5.1, 37 °C; Vmax 0.0004467 mol s^-1 g^-1, Km(Sialyl-alpha-(2,3)-lactose) 0.0004 M
Homo sapiens: exo-alpha-sialidase (EC 3.2.1.18). Source: Human placental sialidase: further purification and characterization (PMID 3360767).
  - Sialyl-alpha-(2,3)-lactose + H2O => N-Acetylneuraminate + Lactose; tissue placenta; pH 4.5, 37 °C; Km(Sialyl-alpha-(2,3)-lactose) 0.00167 M, concentration(Sialyl-alpha-(2,3)-lactose) 0.0007 to 0.002 M
Homo sapiens: exo-alpha-sialidase (EC 3.2.1.18). Source: Human placental sialidase: partial purification and characterization (PMID 3654592).
  - Sialyl-alpha-(2,3)-lactose + H2O => Lactose + N-Acetylneuraminate; tissue placenta; rate law Michaelis-Menten; pH 4.5, 37 °C; Km(Sialyl-alpha-(2,3)-lactose) 0.00167 M, concentration(Sialyl-alpha-(2,3)-lactose) 0.0007 to 0.002 M
Homo sapiens: exo-alpha-sialidase (EC 3.2.1.18). Source: Radioassay method of neuraminidase towards N-acetylneuraminosyl hexasaccharides (PMID 7060278).
  - H2O + Sialyl-alpha-(2,3)-lactose => Lactose + N-Acetylneuraminate; tissue fibroblast; rate law Michaelis-Menten; pH 4.2, 37 °C; Vmax 2.314e-08 mol s^-1 g^-1, concentration(unknown compound) 0.001 mg/ml, concentration(Sialyl-alpha-(2,3)-lactose) 0 to 0.7 M, Km(Sialyl-alpha-(2,3)-lactose) 0.00217 M
Homo sapiens: exo-alpha-sialidase (EC 3.2.1.18). Source: Partial characterization and studies of fibroblast and leucocyte neuraminidase activities towards sialyloligosaccharides in adult sialidosis and mucolipidosis II and III (PMID 7317438).
  - H2O + Sialyl-alpha-(2,3)-lactose => N-Acetylneuraminate + Lactose; tissue fibroblast; pH 4.2, 37 °C; Km(Sialyl-alpha-(2,3)-lactose) 0.00217 M, concentration(Sialyl-alpha-(2,3)-lactose) 0.0004 to 0.0007 M, concentration(unknown compound) 1 to 2 mg/ml, Vmax 2.314e-08 mol s^-1 g^-1
  - H2O + Sialyl-alpha-(2,3)-lactose => N-Acetylneuraminate + Lactose; tissue leukocyte; pH 4, 37 °C; concentration(Sialyl-alpha-(2,3)-lactose) 0.0004 to 0.0007 M, Vmax 2.528e-09 mol s^-1 g^-1, Km(Sialyl-alpha-(2,3)-lactose) 0.00136 M, concentration(unknown compound) 1 to 4 mg/ml
Homo sapiens: exo-alpha-sialidase (EC 3.2.1.18), NEU2 (Q9Y3R4). Source: Properties of recombinant human cytosolic sialidase HsNEU2. The enzyme hydrolyzes monomerically dispersed GM1 ganglioside molecules (PMID 14613940).
  - Sialyl-alpha-(2,3)-lactose + H2O => N-Acetylneuraminate + Lactose; rate law Michaelis-Menten; recombinant; pH 5.6, 37 °C; concentration(unknown compound) 0.0002 mg/ml, Km(Sialyl-alpha-(2,3)-lactose) 0.00031 M, Vmax 0.0001667 mol s^-1 g^-1, concentration(Sialyl-alpha-(2,3)-lactose) 0 to 0.0042 M
  - H2O + Sialyl-alpha-(2,3)-lactose => N-Acetylneuraminate + Lactose; rate law Michaelis-Menten; recombinant; pH 7, 37 °C; Km(Sialyl-alpha-(2,3)-lactose) 0.00031 M, Vmax 3.533e-05 mol s^-1 g^-1, concentration(unknown compound) 0.0015 mg/ml, concentration(Sialyl-alpha-(2,3)-lactose) 0 to 0.0042 M
Influenza A virus: exo-alpha-sialidase (EC 3.2.1.18). Source: Hemagglutinin-neuraminidase balance confers respiratory-droplet transmissibility of the pandemic H1N1 influenza virus in ferrets (PMID 21825167).
  - H2O + Sialyl-alpha-(2,3)-lactose => N-Acetylneuraminate + Lactose; rate law Michaelis-Menten; recombinant; pH 6, 37 °C; concentration(Sialyl-alpha-(2,3)-lactose) 0 to 0.0045 M, Km(Sialyl-alpha-(2,3)-lactose) 0.001017 M
Influenza A virus: exo-alpha-sialidase (EC 3.2.1.18). Source: The release of N-acetyl- and N-glycolloyl-neuraminic acid from soluble complex carbohydrates and erythrocytes by bacterial, viral and mammalian sialidases (PMID 7325957).
  - Sialyl-alpha-(2,3)-lactose + H2O => N-Acetylneuraminate + Lactose; pH 5.5, 37 °C; Vmax 7.833e-05 mol s^-1 g^-1, Km(Sialyl-alpha-(2,3)-lactose) 0.00125 M
Influenza A virus: exo-alpha-sialidase (EC 3.2.1.18), C5MU95. Source: Hemagglutinin-neuraminidase balance confers respiratory-droplet transmissibility of the pandemic H1N1 influenza virus in ferrets (PMID 21825167).
  - H2O + Sialyl-alpha-(2,3)-lactose => Lactose + N-Acetylneuraminate; rate law Michaelis-Menten; recombinant; pH 6, 37 °C; concentration(Sialyl-alpha-(2,3)-lactose) 0 to 0.0045 M, Km(Sialyl-alpha-(2,3)-lactose) 0.001831 M
Influenza A virus: exo-alpha-sialidase (EC 3.2.1.18), C5MUD5. Source: Hemagglutinin-neuraminidase balance confers respiratory-droplet transmissibility of the pandemic H1N1 influenza virus in ferrets (PMID 21825167).
  - Sialyl-alpha-(2,3)-lactose + H2O => Lactose + N-Acetylneuraminate; rate law Michaelis-Menten; recombinant; pH 6, 37 °C; concentration(Sialyl-alpha-(2,3)-lactose) 0 to 0.0045 M, Km(Sialyl-alpha-(2,3)-lactose) 0.0004325 M
Influenza A virus: exo-alpha-sialidase (EC 3.2.1.18), NA (E9KMR3). Source: Hemagglutinin-neuraminidase balance confers respiratory-droplet transmissibility of the pandemic H1N1 influenza virus in ferrets (PMID 21825167).
  - H2O + Sialyl-alpha-(2,3)-lactose => N-Acetylneuraminate + Lactose; rate law Michaelis-Menten; recombinant; pH 6, 37 °C; concentration(Sialyl-alpha-(2,3)-lactose) 0 to 0.0045 M, Km(Sialyl-alpha-(2,3)-lactose) 0.0003366 M
Influenza A virus: exo-alpha-sialidase (EC 3.2.1.18), NA (P03468). Source: Hemagglutinin-neuraminidase balance confers respiratory-droplet transmissibility of the pandemic H1N1 influenza virus in ferrets (PMID 21825167).
  - Sialyl-alpha-(2,3)-lactose + H2O => Lactose + N-Acetylneuraminate; rate law Michaelis-Menten; recombinant; pH 6, 37 °C; concentration(Sialyl-alpha-(2,3)-lactose) 0 to 0.0045 M, Km(Sialyl-alpha-(2,3)-lactose) 0.0003093 M
Influenza A virus: exo-alpha-sialidase (EC 3.2.1.18), NA (P06820). Source: Bacterial and viral sialidases: contribution of the conserved active site glutamate to catalysis (PMID 22133027).
  - Sialyl-alpha-(2,3)-lactose + H2O => Lactose + N-Acetylneuraminate; recombinant; pH 8, 25 °C; kcat 4.5 ± 0.2 s^-1, Kd(Sialyl-alpha-(2,3)-lactose) 0.0005 M, kcat/Km(Sialyl-alpha-(2,3)-lactose) 9600 ± 2100 M^-1 s^-1
  - Sialyl-alpha-(2,3)-lactose + H2O => Lactose + N-Acetylneuraminate
Influenza A virus: exo-alpha-sialidase (EC 3.2.1.18), NA (Q64968). Source: The release of N-acetyl- and N-glycolloyl-neuraminic acid from soluble complex carbohydrates and erythrocytes by bacterial, viral and mammalian sialidases (PMID 7325957).
  - Sialyl-alpha-(2,3)-lactose + H2O => Lactose + N-Acetylneuraminate; pH 5.5, 37 °C; Km(Sialyl-alpha-(2,3)-lactose) 0.00152 M, Vmax 3.05e-05 mol s^-1 g^-1
Newcastle disease virus: exo-alpha-sialidase (EC 3.2.1.18), HN (P12556). Source: The release of N-acetyl- and N-glycolloyl-neuraminic acid from soluble complex carbohydrates and erythrocytes by bacterial, viral and mammalian sialidases (PMID 7325957).
  - Sialyl-alpha-(2,3)-lactose + H2O => Lactose + N-Acetylneuraminate; pH 5.5, 37 °C; Vmax 0.0001117 mol s^-1 g^-1, concentration(Sialyl-alpha-(2,3)-lactose) 0.3 mg/ml, Km(Sialyl-alpha-(2,3)-lactose) 0.00106 M
Paenarthrobacter ureafaciens: exo-alpha-sialidase (EC 3.2.1.18), sia-AU (Q5W7Q2). Source: The release of N-acetyl- and N-glycolloyl-neuraminic acid from soluble complex carbohydrates and erythrocytes by bacterial, viral and mammalian sialidases (PMID 7325957).
  - H2O + Sialyl-alpha-(2,3)-lactose => N-Acetylneuraminate + Lactose; pH 4.8, 37 °C; Vmax 0.0006733 mol s^-1 g^-1, Km(Sialyl-alpha-(2,3)-lactose) 0.00019 M
Streptococcus pneumoniae: exo-alpha-sialidase (EC 3.2.1.18), nanA (P62575). Source: Three Streptococcus pneumoniae sialidases: three different products (PMID 21244006).
  - H2O + Sialyl-alpha-(2,3)-lactose => Lactose + N-Acetylneuraminate; pH 7, 22 °C; kcat 14.88 ± 0.265 s^-1, Km(Sialyl-alpha-(2,3)-lactose) 0.00064 ± 2e-05 M
  - H2O + Sialyl-alpha-(2,3)-lactose => Lactose + N-Acetylneuraminate; inhibited by 2-Deoxy-2,3-dehydro-N-acetylneuraminic acid; rate law Inhibition; pH 7, 22 °C; Ki(2-Deoxy-2,3-dehydro-N-acetylneuraminic acid) 2e-06 M
Vibrio cholerae: exo-alpha-sialidase (EC 3.2.1.18). Source: The release of N-acetyl- and N-glycolloyl-neuraminic acid from soluble complex carbohydrates and erythrocytes by bacterial, viral and mammalian sialidases (PMID 7325957).
  - H2O + Sialyl-alpha-(2,3)-lactose => N-Acetylneuraminate + Lactose; pH 5.5, 37 °C; Km(Sialyl-alpha-(2,3)-lactose) 0.00072 M, Vmax 0.0001833 mol s^-1 g^-1